Berzins2022 - Crypthecodinium cohnii medium scale model (BioModels MODEL2112300001): Benzoate degradation
Organism: Crypthecodinium cohnii
1 reaction.

- NAD+ + CoA + Acetaldehyde <-> NADH + Acetyl-CoA + H+ in the cytoplasm. Acetaldehyde dehydrogenase (acetylating) (EC 1.2.1.10), no gene assigned. Rhea 23291; KEGG R00228. Included by getKEGGModelForOrganism (using HMMs)